# Collagen type XV trimer
Organism: Mus musculus
Complex Portal accession: CPX-2993
Also called: Type XV collagen
Assembly: Homotrimer

Fibril-associated collagen with interrupted triple helices (FACIT) that stabilizes microvessels and muscle cells, both in heart and in skeletal muscle. Its strongest expression is localized to basement membrane zones so it may function to adhere basement membranes to underlying connective tissue stroma.

Properties: Triple-helices consisting of about 1000 amino acids per chain forming a coiled coil structure. Each polypeptide forms a left-handed helix in which every third residue, glycine, comes into the centre of the superhelix.

Gene Ontology: extracellular matrix structural constituent (GO:0005201); collagen type XV trimer (GO:0005582)

Components:
- Col15a1 (Collagen alpha-1(XV) chain, UniProt O35206), 3 copies

Evidence: biological system reconstruction evidence based on inference from background scientific knowledge used in manual assertion (ECO:0005547)
References: PMID 1916105, PMID 17876790